# LATS1
Organism: Homo sapiens
Identifier: O95835
Protein name: Serine/threonine-protein kinase LATS1

Regulation collected from pathway and interaction resources:
1. CDK1 (Cyclin-dependent kinase 1) activates LATS1 [BioGRID, HINT, HPRD, HPRD-phos, IntAct, Kinexus, Lit-BM-17, PhosphoPoint, PhosphoSite, REACH, SIGNOR, SPIKE, Sparser, iPTMnet, phosphoELM; PMID 12372621, 25218637, 9988268, 18691976, 15688006, 23985307, 25482410, 17145710]
2. LATS1 (Serine/threonine-protein kinase LATS1) acts on LATS1 [HINT, HPRD, Kinexus, PhosphoSite, iPTMnet; PMID 28754671, 30461308, 10831611, 15688006, 18691976, 26108669, 27847303, 29934311]
3. STK3 (Serine/threonine-protein kinase 3) activates LATS1 [BioGRID, HINT, Kinexus, PhosphoSite, REACH, SIGNOR, SPIKE, Sparser, Wang, dbPTM, iPTMnet, phosphoELM; PMID 19962312, 22195963, 15688006, 17379520, 18328708, 22389451, 29970086, 30038061]
4. MOB1B (MOB kinase activator 1B) activates LATS1 [HINT, IntAct, SIGNOR; PMID 16674920, 19739119, 24255178, 24366813, 33961781, 21084559]
5. NUAK1 (NUAK family SNF1-like kinase 1) inhibits LATS1 [HPRD, PhosphoSite, REACH, RLIMS-P, SIGNOR, Sparser, dbPTM, iPTMnet, phosphoELM; PMID 19927127, 18669648, 18691976, 19369195, 19413330, 19690332]
6. NUAK2 (NUAK family SNF1-like kinase 2) inhibits LATS1 [HPRD, PhosphoSite, SIGNOR, dbPTM, iPTMnet, phosphoELM; PMID 19927127, 18669648, 18691976, 19369195, 19413330, 19690332]
7. MOB1A (MOB kinase activator 1A) activates LATS1 [HINT, IntAct, SIGNOR; PMID 16674920, 19739119, 24255178, 26108669, 21084559]
8. ITCH (E3 ubiquitin-protein ligase Itchy homolog) inhibits LATS1 [HINT, SIGNOR; PMID 21212414, 21383157, 31569999]
9. NF2 (Merlin) activates LATS1 [HINT, Lit-BM-17, SIGNOR; PMID 24012335, 26045165, 34337379]
10. ATM (Serine-protein kinase ATM) acts on LATS1 [SPIKE; PMID 17525332]
11. CCNB1+CDK1 complex activates LATS1 [SIGNOR; PMID 12372621]
12. CRBN+CUL4A+DDB1+RBX1 complex inhibits LATS1 [SIGNOR; PMID 25026211]
13. DCAF1 (DDB1- and CUL4-associated factor 1) inhibits LATS1 [IntAct, SIGNOR; PMID 25026211]
14. GNA13 (Guanine nucleotide-binding protein subunit alpha-13) inhibits LATS1 [SIGNOR; PMID 31569999]
15. PPM1F (Protein phosphatase 1F) inhibits LATS1 [SIGNOR; PMID 30863499]
16. PRKACA (cAMP-dependent protein kinase catalytic subunit alpha) activates LATS1 [SIGNOR; PMID 23644383]
17. STK4 (Serine/threonine-protein kinase 4) activates LATS1 [HPRD, SIGNOR, iPTMnet; PMID 15688006]
18. Signalling regulators without a cited paper, each acts on LATS1: MAP4K4 [PhosphoSite]
19. hsa-miR-1184 targets the mRNA of LATS1 [miRTarBase; PMID 32681581]
20. Phosphorylation at Ser464 by NUAK1 [HPRD, PhosphoSite, REACH, RLIMS-P, SIGNOR, Sparser, dbPTM, phosphoELM; PMID 19927127, 18669648, 18691976, 19369195, 19413330, 19690332]; NUAK2 [HPRD, PhosphoSite, REACH, RLIMS-P, SIGNOR, Sparser, dbPTM, phosphoELM; PMID 19927127, 18669648, 18691976, 19369195, 19413330, 19690332]
21. Phosphorylation at Thr490 by CDK1 [HPRD, KEA, PhosphoSite, REACH, Sparser; PMID 12372621, 23985307]
22. Phosphorylation at Ser613 by CDK1 [HPRD, KEA, PhosphoSite, REACH, SIGNOR, Sparser, phosphoELM; PMID 12372621, 18691976, 15688006, 23985307, 25482410]; CCNB1 [SIGNOR; PMID 12372621]
23. Phosphorylation at Ser674 by LATS1 [HPRD, KEA, PhosphoSite, phosphoELM; PMID 18691976]
24. Phosphorylation at Ser872 by STK3 [KEA, PhosphoSite; PMID 15688006]
25. Phosphorylation at Ser909 by STK3 [KEA, PhosphoSite, REACH, SIGNOR, Sparser, dbPTM, phosphoELM; PMID 15688006, 18328708, 22389451]; GNA13 [SIGNOR; PMID 31569999]; STK4 [SIGNOR; PMID 15688006]; LATS1 [PhosphoSite, RLIMS-P; PMID 21555462]
26. Phosphorylation at Thr967 by STK3 [KEA, PhosphoSite; PMID 15688006]
27. Phosphorylation at Thr1012 by STK3 [PhosphoSite]
28. Phosphorylation at Ser1049 by LATS1 [KEA, PhosphoSite; PMID 15688006]
29. Phosphorylation at Thr1060 by STK3 [KEA, PhosphoSite; PMID 15688006]
30. Dephosphorylation at Thr1079 by PPM1F [SIGNOR; PMID 30863499]
31. Phosphorylation at Thr1079 by STK3 [KEA, PhosphoSite, REACH, SIGNOR, Sparser, dbPTM, phosphoELM; PMID 15688006, 18328708, 22389451, 29970086, 30038061]; STK4 [SIGNOR; PMID 15688006]; MAP4K4 [PhosphoSite]
32. Binding partners, no direction known: RAC1 [SPIKE; PMID 20936779]

Intercellular roles and location: intracellular, receptor
SIGNOR pathways: YAP/TAZ regulation